Pathway: 7,8-dihydroneopterin triphosphate biosynthesis
Organism: Cupriavidus metallidurans (strain ATCC 43123 / DSM 2839 / NBRC 102507 / CH34) (Ralstonia metallidurans)

Class: Cofactor biosynthesis

Sub-pathway: 7,8-dihydroneopterin triphosphate from GTP
Step 1 of 1: GTP cyclohydrolase FolE2 1, gene folE2-1 (Rmet_1099), UniProt Q1LPE1, EC 3.5.4.16
  GTP + H2O = 7,8-dihydroneopterin 3'-triphosphate + formate + H(+) [RHEA:17473]
  Function: Converts GTP to 7,8-dihydroneopterin triphosphate.
  Evidence for the pathway: by sequence model
Step 1 of 1: GTP cyclohydrolase FolE2 2, gene folE2-2 (Rmet_2614), UniProt Q1LK35, EC 3.5.4.16
  GTP + H2O = 7,8-dihydroneopterin 3'-triphosphate + formate + H(+) [RHEA:17473]
  Function: Converts GTP to 7,8-dihydroneopterin triphosphate.
  Evidence for the pathway: by sequence model
